# phosphoglucosamine mutase (Phosphoglucosamine mutase, glmM, UniProt P31120)

Organism: Escherichia coli K-12
EC: 5.4.2.10

## Reactions catalysed
Glucosamine 6-phosphate <=> Glucosamine-1P
D-glucosamine 6-phosphate <=> Glucosamine-1P

## Function
Involved in intramolecular transferase activity, phosphotransferases. Catalyzes the conversion of glucosamine-6-phosphate to glucosamine-1-phosphate. Can also catalyze the formation of glucose-6-P from glucose-1-P, although at a 1400-fold lower rate.